MNXR106054: Resistance-Nodulation-Cell Division (RND)

Reaction: hydrogencarbonate (MNXM1094693) [side 1] + Glutathionyl-leuc4 (MNXM162246) [side 1] + chenodeoxycholate (MNXM727182) [side 2] = hydrogencarbonate (MNXM1094693) [side 2] + Glutathionyl-leuc4 (MNXM162246) [side 2] + chenodeoxycholate (MNXM727182) [side 1]
Mass and charge balanced. Transport between compartments.
Compounds:
- hydrogencarbonate (MNXM1094693; chebi:17544), CHO3, charge -1, SMILES [H]OC(=O)[O-]
- Glutathionyl-leuc4 (MNXM162246; biggM:HC02199)
- chenodeoxycholate (MNXM727182; chebi:36234), C24H39O4, charge -1, SMILES C[C@H](CCC(=O)[O-])[C@H]1CC[C@H]2[C@@H]3[C@H](O)C[C@@H]4C[C@H](O)CC[C@]4(C)[C@H]3CC[C@]12C
EC numbers: 2.A.60.1.14

The same reaction in each source database:
- BiGG r2157 (Resistance-Nodulation-Cell Division (RND)): Bicarbonate [extracellular] + Chenodeoxycholate [cytosol] + Glutathionyl-leuc4 [extracellular] = Bicarbonate [cytosol] + Chenodeoxycholate [extracellular] + Glutathionyl-leuc4 [cytosol]
